MNXR202351: reaction in the MetaNetX namespace

Reaction: reduced [NADPH--hemoprotein reductase] (MNXM1090405) + 9-cis-4-hydroxyretinoate (MNXM1107686) + O2 (MNXM735438) = oxidized [NADPH--hemoprotein reductase] (MNXM1090406) + 9-cis-4-oxoretinoate (MNXM745748) + 2 H2O (WATER)
Not balanced or not checked.
Compounds:
- reduced [NADPH--hemoprotein reductase] (MNXM1090405; rheaG:11964)
- 9-cis-4-hydroxyretinoate (MNXM1107686; chebi:139253), C20H27O3, charge -1, SMILES CC1=C(/C=C/C(C)=C\C=C\C(C)=C\C(=O)[O-])C(C)(C)CCC1O
- O2 (MNXM735438; chebi:15379), O2, charge 0, SMILES O=O
- oxidized [NADPH--hemoprotein reductase] (MNXM1090406; rheaG:11965)
- 9-cis-4-oxoretinoate (MNXM745748; chebi:139254), C20H25O3, charge -1, SMILES CC1=C(/C=C/C(C)=C\C=C\C(C)=C\C(=O)[O-])C(C)(C)CCC1=O
- H2O (WATER; mnx:WATER), H2O, charge 0, SMILES [H]O[H]

The same reaction in each source database:
- Rhea 75855: 9-cis-4-hydroxyretinoate + reduced [NADPH--hemoprotein reductase] + O2 = 9-cis-4-oxoretinoate + oxidized [NADPH--hemoprotein reductase] + 2 H2O + H(+)
